Pathway: dTTP biosynthesis
Organism: Acidovorax sp. (strain JS42)

Class: Pyrimidine metabolism

Member: Thymidylate synthase, gene thyA (Ajs_1197), UniProt A1W5A4, EC 2.1.1.45
  dUMP + (6R)-5,10-methylene-5,6,7,8-tetrahydrofolate = 7,8-dihydrofolate + dTMP [RHEA:12104]
  Location: Cytoplasm
  Evidence for the pathway: by sequence model
